Olfr1288 (MGI:MGI:3031122)
GO-CAM causal activity model. Organism: Mus musculus.

Annotated activities:
- Or4g7 acts causally upstream of or within G protein-coupled receptor signaling pathway [PMID 14611657]
- Or4g7 acts causally upstream of or within sensory perception of smell [PMID 14611657]
- Or4g7 has olfactory receptor activity [PMID 14611657]
Other statements:
- Or4g7 (located in membrane) [PMID 14611657]